Olfr541 (MGI:MGI:3030375)
Organism: Mus musculus
Type: Gene Ontology causal activity model

Annotated activities:
- Or13a26 acts causally upstream of or within sensory perception of smell [PMID 14611657]
- Or13a26 acts causally upstream of or within G protein-coupled receptor signaling pathway [PMID 14611657]
- Or13a26 has olfactory receptor activity [PMID 14611657]
Other statements:
- Or13a26 (located in membrane) [PMID 14611657]